MNXR129975: 20alpha-hydroxysteroid dehydrogenase

Reaction: 3alpha,20alpha-dihydroxy-5beta-pregnane + NADP(+) = 3alpha-hydroxy-5beta-pregnan-20-one + H(+) + NADPH
Mass and charge balanced.
EC numbers: 1.1.1.149 (20alpha-hydroxysteroid dehydrogenase); 1.1.1.357 (3alpha-hydroxysteroid 3-dehydrogenase)

The same reaction in each source database:
- SABIO-RK 10717: NADP+ + Pregnanediol = H+ + NADPH + 3alpha-Hydroxy-5beta-pregnane-20-one
